Pathway figure: The IFN, EGFR/Ras signaling pathways and their interactions with virus-encoded proteins
Paper: Oncolytic Virotherapy: Molecular Targets in Tumor-Selective Replication and Carrier Cell-Mediated Delivery of Oncolytic Viruses. Z. Sheng Guo, et al. Biochim Biophys Acta. ;1785(2):217-231. PMC2888475, Fig. 3

Caption: The IFN, EGFR/Ras signaling pathways and their interactions with virus-encoded proteins. The kinase PKR is an important downstream effector molecule of the IFN signaling pathway. When a cell is infected by a virus, it is stimulated to produce IFNs that will activate an antiviral defense response of nearby cells. Upon binding of IFNs to cell surface receptors (IFN-R) on neighboring cells, an intercellular signal transduction cascade is engaged, which induces PKR expression. The dsRNA produced by viruses will bind to PKR, and lead to autophosphorylation of the PKR homodimer and activation of its kinase activity. The activated PKR phosphorylates eIF-2α, which in turn inhibits protein synthesis and thereby viral replication in the cells. Ad, HSV and VV encode a number of viral proteins to inhibit the antiviral response. For examples, virus-associated (VA) RNAs produced by Ad; E3L and K3L proteins by VV and NS1 protein by IFA, all can inactivate PKR. Cancer cells have accrued many mutations in these signaling pathways. Inactivating mutations of the IFN signaling pathway can be found in many cancer cells. Oncolytic VSV targets this characteristic for its natural oncotropism. A constitutively activated Ras signaling pathway, another common feature for tumor cells, leads to inhibition of PKR autophosphorylation. Oncolytic NDV and reovirus depend on this characteristic for their tumor cell selectivity. This figure is modified from Everts and van der Poel, 2005 [].
